# PKC group

Organism: Homo sapiens
Source: Phospho.ELM

Substrates and sites (81):
- ABCB1 (ATP binding cassette subfamily B member 1): S661 LEMSSNDSRSSLIRKRSTRRS; S667 DSRSSLIRKRSTRRSVRGSQA; S671 SLIRKRSTRRSVRGSQAQDRK; PMID 8095261, 8132598
- ADD2 (adducin 2): S713 SKKKKKFRTPSFLKKSKKKEK; S726 KKSKKKEKVES; PMID 9679146
- ADD3 (adducin 3): S693 SKKKKKFRTPSFLKKNKKKEK; PMID 11895774
- ADRA2A (adrenoceptor alpha 2A): S232 IAKRRTRVPPSRRGPDAVAAP; PMID 11732925
- ANXA1 (annexin A1): T24 IENEEQEYVQTVKSSKGGPGS; S27 EEQEYVQTVKSSKGGPGSAVS; S28 EQEYVQTVKSSKGGPGSAVSP; PMID 1956339, 2457390
- ANXA2 (annexin A2): S26 DHSTPPSAYGSVKAYTNFDAE; PMID 2946940
- APLP2 (amyloid beta precursor like protein 2): T723 LVMLRKRQYGTISHGIVEVDP; PMID 9109675
- AQP1 (aquaporin 1 (Colton blood group)): T157 LQLVLCVLATTDRRRRDLGGS; T239 FILAPRSSDLTDRVKVWTSGQ; PMID 17522053
- ASGR2 (asialoglycoprotein receptor 2): S12 AKDFQDIQQLSSEENDHPFHQ; PMID 1924301
- ATF2 (activating transcription factor 2): S322 AHTTPQTQSTSGRRRRAANED; S349 KFLERNRAAASRCRQKRKVWV; PMID 1661585
- BDKRB2 (bradykinin receptor B2): S373 MENSMGTLRTSISVERQIHKL; PMID 11517230
- CANX (calnexin): S583 KAEEDEILNRSPRNRKPRRE; PMID 9642293
- CASR (calcium sensing receptor): T888 AHAFKVAARATLRRSNVSRKR; PMID 9694886, 12409307
- CD3G (CD3 gamma subunit of T-cell receptor complex): S148 GQDGVRQSRASDKQTLLPNDQ; PMID 3112151
- CD44 (CD44 molecule (IN blood group)): S291 ENEDERDRHLSFSGSGIDDDE; PMID 12032545
- CFTR (CF transmembrane conductance regulator): S686 PVSWTETKKQSFKQTGEFGEK; S790 GQNIHRKTTASTRKVSLAPQA; PMID 1377674
- CNP (2',3'-cyclic nucleotide 3' phosphodiesterase): S9 MNRGFSRKSHTFLPKIFFR; PMID 10646504
- CREBBP (CREB binding lysine acetyltransferase): S437 CPVCLPLKNASDKRNQQTILG; PMID 11463380
- CYTH1 (cytohesin 1): S394 MLAARKKKVSSTKRH; T395 LAARKKKVSSTKRH; PMID 11438522
- CYTH2 (cytohesin 2): S392 EMLAARKKRISVKKKQEQP; PMID 10531036
- DAB2 (DAB adaptor protein 2): S24 PDQQAAPKAPSKKEKKKGPEK; PMID 10542228
- DDX5 (DEAD-box helicase 5): S557 SNFVSAGIQTSFRTGNPTGTY; PMID 7525583
- EEF1A1 (eukaryotic translation elongation factor 1 alpha 1): T432 GRFAVRDMRQTVAVGVIKAVD; PMID 7890750
- EGFR (epidermal growth factor receptor): T678 MRRRHIVRKRTLRRLLQEREL; PMID 6090944, 1860884
- EWSR1 (EWS RNA binding protein 1): S266 QQSSSYGQQSSFRQDHPSSMG; PMID 934118
- F3 (coagulation factor III, tissue factor): S285 HKCRKAGVGQSWKENSPLNVS; S290 AGVGQSWKENSPLNVS; PMID 15039423
- FGA (fibrinogen alpha chain): S576 GIAEFPSRGKSSSYSKQFTSS; S577 IAEFPSRGKSSSYSKQFTSST; S578 AEFPSRGKSSSYSKQFTSSTS; S618 GSEADHEGTHSTKRGHAKSRP; PMID 1956339
- FSCN1 (fascin actin-bundling protein 1): S39 FGFKVNASASSLKKKQIWTLE; PMID 8999969
- GABRB1 (gamma-aminobutyric acid type A receptor subunit beta1): S434 PSKGRIRRRASQLKVKIPDLT; PMID 1321150
- GABRB2 (gamma-aminobutyric acid type A receptor subunit beta2): S434 QKKSRLRRRASQLKITIPDLT; PMID 1334482
- GABRG2 (gamma-aminobutyric acid type A receptor subunit gamma2): S366 LHYFVSNRKPSKDKDKKKKNP; PMID 1321150
- GFAP (glial fibrillary acidic protein): S13 RRRITSAARRSYVSSGEMMVG; S17 TSAARRSYVSSGEMMVGGLAP; S38 GRRLGPGTRLSLARMPPPLPT; PMID 2155236
- GJB1 (gap junction protein beta 1): S229 RRAQRRSNPPSRKGSGFGHRL; S233 RRSNPPSRKGSGFGHRLSPEY; PMID 8390988
- GNA15 (G protein subunit alpha 15): S336 GPEGSKKGARSRRLFSHYTCA; PMID 12647293
- GNAZ (G protein subunit alpha z): S16 SSEEKEAARRSRRIDRHLRSE; S27 RRIDRHLRSESQRQRREIKLL; PMID 9166747, 10531372, 8429024
- GRIA1 (glutamate ionotropic receptor AMPA type subunit 1): S849 MKGFCLIPQQSINEAIRTSTL; PMID 8663994, 9407043
- GRIA4 (glutamate ionotropic receptor AMPA type subunit 4): T850 SRAEAKRMKLTFSEAIRNKAR; S862 SEAIRNKARLSITGSVGENGR; PMID 10366608
- GRIN1 (glutamate ionotropic receptor NMDA type subunit 1): S889 TFRAITSTLASSFKRRRSSKD; S890 FRAITSTLASSFKRRRSSKDT; S896 TLASSFKRRRSSKDTSTGGGR; S897 LASSFKRRRSSKDTSTGGGRG; PMID 8316301
- GRM1 (glutamate metabotropic receptor 1): T695 ILAGSKKKICTRKPRFMSAWA; PMID 10823959
- GSK3A (glycogen synthase kinase 3 alpha): S21 PGGSGRARTSSFAEPGGGGGG; PMID 11884598
- HAND1 (heart and neural crest derivatives expressed 1): S98 LGGRLGRRKGSGPKKERRRTE; T107 GSGPKKERRRTESINSAFAEL; S109 GPKKERRRTESINSAFAELRE; PMID 14636580
- HES1 (hes family bHLH transcription factor 1): S37 KPKTASEHRKSSKPIMEKRRR; S38 PKTASEHRKSSKPIMEKRRRA; PMID 9389649
- HMGN1 (high mobility group nucleosome binding domain 1): S21 GAAKEEPKRRSARLSAKPPAK; S25 EEPKRRSARLSAKPPAKVEAK; PMID 11438671
- HSPB8 (heat shock protein family B (small) member 8): S14 GQMPFSCHYPSRLRRDPFRDS; T63 LPRLSSAWPGTLRSGMVPRGP; PMID 11342557
- IL2RA (interleukin 2 receptor subunit alpha): S268 GLTWQRRQRKSRRTI; T271 WQRRQRKSRRTI; PMID 2941417
- INSR (insulin receptor): T1375 NGGKKNGRILTLPRSNPS; PMID 2110001
- ITGB2 (integrin subunit beta 2): S745 YRRFEKEKLKSQWNNDNPLFK; S756 QWNNDNPLFKSATTTVMNPKF; T758 NNDNPLFKSATTTVMNPKFAE; T760 DNPLFKSATTTVMNPKFAES; PMID 11700305
- ITPKA (inositol-trisphosphate 3-kinase A): T311 TEEEHAQRAVTKPRYMQWREG; PMID 9374536
- KLF5 (KLF transcription factor 5): S153 ITHLRTGLYKSQRPCVTHIKT; PMID 12682370
- KRT18 (keratin 18): S53 GSRISVSRSTSFRGGMGSGGL; PMID 7523419
- LMNA (lamin A/C): S5 METPSQRRATRSGAQ; T199 RRVDAENRLQTMKEELDFQKN; S403 PTSQRSRGRASSHSSQTQGGG; S404 TSQRSRGRASSHSSQTQGGGS; T416 SSQTQGGGSVTKKRKLESTES; T480 KRQNGDDPLLTYRFPPKFTLK; S625 SSASSVTVTRSYRSVGGSGGG; PMID 8477740, 7915280
- LMNB1 (lamin B1): S396 ERLKLSPSPSSRVTVSRASSS; S406 SRVTVSRASSSRSVRTTRGKR; PMID 8463284
- MARCKS (myristoylated alanine rich protein kinase C substrate): S159 ETPKKKKKRFSFKKSFKLSGF; S163 KKKKRFSFKKSFKLSGFSFKK; S167 RFSFKKSFKLSGFSFKKNKKE; S170 FKKSFKLSGFSFKKNKKEAGE; PMID 1650359
- MEP1B (meprin A subunit beta): S687 CTRKKYRERMSSNRPNLTPQN; PMID 12941954
- MET (MET proto-oncogene, receptor tyrosine kinase): S985 VHTPHLDRLVSARSVSPTTEM; PMID 8294430
- MYH9 (myosin heavy chain 9): S1916 TADAMNREVSSLKNKLRRGDL; PMID 1899200, 9545325
- MYOD1 (myogenic differentiation 1): T115 TTNADRRKAATMRERRRLSKV; PMID 11025438
- NCF4 (neutrophil cytosolic factor 4): T154 PQALRRLRPRTRKVKSVSPQG; PMID 9804763, 15035643
- NFE2L2 (NFE2 like bZIP transcription factor 2): S40 LGVSREVFDFSQRRKEYELEK; PMID 12198130
- NPM1 (nucleophosmin 1): S227 SSTPRSKGQESFKKQEKTPKT; PMID 1446684
- NRGN (neurogranin): S36 ANAAAAKIQASFRGHMARKKI; PMID 8080473
- OCLN (occludin): S340 KVNDKRFYPESSYKSTPVPEV; PMID 11502742
- OPRD1 (opioid receptor delta 1): S344 RKPCGRPDPSSFSRAREATAR; PMID 11085981
- P30443: S359 SSDSAQGSDVSLTACKV; PMID 2941417
- PAM (peptidylglycine alpha-amidating monooxygenase): S929 GGLNLGNFFASRKGYSRKGFD; S934 GNFFASRKGYSRKGFDRLSTE; PMID 8530412
- PEA15 (proliferation and apoptosis adaptor protein 15): S104 ELDTKLTRIPSAKKYKDIIRQ; PMID 9721757
- PLCB1 (phospholipase C beta 1): S887 QALHSQPAPGSVKAPAKTEDL; PMID 11278470
- PLEK (pleckstrin): S113 IEGGQKFARKSTRRSIRLPET; T114 EGGQKFARKSTRRSIRLPETI; S117 QKFARKSTRRSIRLPETIDLG; PMID 8615792, 7559487
- PRKD1 (protein kinase D1): S249 SFIGREKRSNSQSYIGRPIHL; PMID 10867018
- PTGER4 (prostaglandin E receptor 4): S259 PRLSDFRRRRSFRRIAGAEIQ; S354 IKCLFCRIGGSRRERSGQHCS; S430 GMGLAQEDTTSLRTLRISETS; T433 LAQEDTTSLRTLRISETSDSS; S460 SVLLVDEAGGSGRAGPAPKGS; S484 VTFPSETLNLSEKCI; PMID 11597569
- PTPN1 (protein tyrosine phosphatase non-receptor type 1): S378
- PTPN12 (protein tyrosine phosphatase non-receptor type 12): S39; S435
- PTPRC (protein tyrosine phosphatase receptor type C): S1007 HDSDESSDDDSDSEEPSKYIN; PMID 9111075
- RAF1 (Raf-1 proto-oncogene, serine/threonine kinase): S499 LATVKSRWSGSQQVEQPTGSV; PMID 8321321
- RGS19 (regulator of G protein signaling 19): T201 DSYPRFLSSPTYRALLLQGPS; PMID 10993892
- SDC2 (syndecan 2): S187 GSYDLGERKPSSAAYQKAPTK; S188 SYDLGERKPSSAAYQKAPTKE; PMID 9244383
- TAGLN (transgelin): S181 GKHVIGLQMGSNRGASQAGMT; PMID 11053353
- TFRC (transferrin receptor): S24 GGEPLSYTRFSLARQVDGDNS; PMID 3013873, 3119581
- TOP2A (DNA topoisomerase II alpha): S29 KKNEDAKKRLSVERIYQKKTQ; PMID 7499337
- VPS72 (vacuolar protein sorting 72 homolog): S132
- XK (X-linked Kx blood group antigen, Kell and VPS13A binding protein): S63 LTLLFVHRDLSRDRPLVLLLH; PMID 9647734
